ARAP2: pathway-derived functional interactions
Reactome functional interaction network. Organism: Homo sapiens.

- ARAP2 acts on [activation] ARF6, CLTA, CLTB, COPA, HRAS, KDELR2, KDELR3, RAC1, RHOA.